Signaling by LTK

Organism: Homo sapiens
Source: Reactome R-HSA-9842663

Leukocyte tyrosine kinase (LTK) is a transmembrane receptor tyrosine kinase that is a member of the insulin growth factor receptor superfamily. LTK is most closely related to the ALK receptor, and may have originated as a result of a duplication event of the ALK gene (Krowelski and Dalla-Favera, 1991; Dornburg et al, 2021). The extracellular domains of ALK and LTK are characterized by a membrane proximal EGF-like (EGFL) module, a unique 250 amino acid glycine rich (GR) domain that, in Drosophila, is essential for function (Englund et al, 2003), as well as a TNF-like (TNFL) module. The ALK ECD additionally contains two MAM domains, an LDLa domain and a heparin-binding domain (HBD) that are not present in the LTK receptor (Iwahara et al, 1997; Morris et al, 1997; DeMunck et al, 2021). These differences in ECD may contribute to differences in the ligand binding affinities of the two receptors.
LTK is activated by the binding of cytokines ALKAL1 and ALKAL2 to the ECD (Zhang et al, 2014; Reshetnyak et al, 2015; Reshetnyak et al, 2018). Ligand binding induces trans-autophosphorylation in the intracellular domain of the receptor and promotes the interaction and activation of downstream signaling molecules such as SHC, IRS1, CBL and PI3K with the phosphorylated receptor (Kozutsumi et al, 1994; Honda et al, 1994; Ueno et al, 1995; Ueno et al, 1996; Ueno et al, 1997; Li et al, 2004; Yamada et al, 2008). Note however that much of the early functional studies on LTK were conducted before the identification of ALKAL1 and 2 as physiological ligands. In consequence, many of these studies were carried out using chimeric receptors consisting of the ECD (and stimulating ligands) of well-characterized receptors fused to the intracellular domain of LTK.
The exact role of LTK signaling is likewise not fully elucidated. Expression of the chimeric LTK proteins described above promotes neurite outgrowth and cell survival (Ueno et al, 1997; Yamada et al, 2008). A role for LTK in the regulation of transport from the ER to the Golgi has also been proposed, and one study suggests that LTK may actually bean ER-resident protein (Farhan et al, 2010; Centonze et al, 2019). More recently, fusions of LTK have been identified in non-small cell lung cancer (Izumi et al, 2021).
PMID: 20548102, 14523447, 1655406, 7650032, 8910363, 9223670, 33196781, 9053841, 34819663, 30061385, 18849880, 8084603, 9174053, 26630010, 31227593, 25331893, 34646012, 14695357, 10445845

Parent pathway: Signaling by Receptor Tyrosine Kinases

Steps in order:

1. LTK binds ALKAL ligand
Equation: ALKAL1,2 [extracellular region] + 2 LTK [plasma membrane] -> LTK dimer:ALKAL1,2 [plasma membrane]
Leukocyte tyrosine kinase (LTK) receptor is a member of the ALK/LTK family of receptors. Although its function is not clearly defined, LTK appears to signal through the PI3K and RAS pathways, and activated LTK promotes neurite outgrowth and cell survival (Ueno et al, 1997; Yamada et al, 2008).
Signaling through LTK is stimulated by the binding of ligands ALKAL1 and ALKAL2 (also known as FAM150A and FAM150B) to the extracellular domain (Zhang et al, 2014; Guan et al, 2015; Reshetnyak et al, 2015). ALKAL1 and 2 are also able to bind and stimulate the related ALK receptor, albeit with differing affinities (ALKAL2 is a more potent ALK activator than ALKAL1, but both ligands are able to signal strongly through LTK (Reshetnyak et al, 2018)). ALKAL1 appears to bind both receptors as a monomer, but the evidence for ALKAL2 is conflicting (De Munck et al, 2021; Reshetnyak et al, 2018; Reshetnyak et al, 2021).
Where:
  ALKAL1,2 = any of ALKAL1, ALKAL2
  LTK dimer:ALKAL1,2 = complex of ALKAL1,2, 2 LTK
PMID: 26418745, 26630010, 34819673, 9223670, 25331893, 18849880, 30061385, 34646012
Next: step 2

2. Autophosphorylation of LTK dimer:ALKAL1,2
Equation: 5 ATP [cytosol] + LTK dimer:ALKAL1,2 [plasma membrane] -> 5 ADP [cytosol] + p-5Y LTK dimer:ALKAL1,2 [plasma membrane]
Enzyme or catalyst: LTK dimer:ALKAL1,2 [plasma membrane], protein tyrosine kinase activity (active unit: LTK) (EC 2.7.10.2)
Upon stimulation with a ligand LTK undergoes transautophosphorylation at numerous tyrosine residues in its intracellular domain. Note that some of the initial characterization of LTK signaling was carried out prior to the identification of ALKAL1 and 2 as the physiological ligands, so these studies were conducted using chimeric proteins consisting of the transmembrane and intracellular domain of LTK fused to the extracellular ligand binding domain of well-characterized receptors such as EGFR or CSF1R (Honda et al, 1994; Ueno et al, 1995; Ueno et al, 1996, Ueno et al, 1997; Yamada et al, 2008; Zhang et al, 2014). In this context, stimulation of LTK has been demonstrated to result in phosphorylation of, minimally, Y485, Y721, Y753, Y779 and Y862; validation of the in vivo phosphorylation sites in the context of the full-length LTK receptor is still pending.
Where:
  p-5Y LTK dimer:ALKAL1,2 = complex of ALKAL1,2, 2 p-6Y-LTK
  p-6Y-LTK: with O4'-phospho-L-tyrosine at 485, O4'-phospho-L-tyrosine at 672, O4'-phospho-L-tyrosine at 721, O4'-phospho-L-tyrosine at 753, O4'-phospho-L-tyrosine at 779, O4'-phospho-L-tyrosine at 862
PMID: 7650032, 8910363, 9223670, 25331893, 18849880, 10445845
Next: step 9, step 3, step 6, step 10

3. Active LTK receptor binds SHC1
Equation: SHC1-1,SHC1-2,SHC1-3 [cytosol] + p-5Y LTK dimer:ALKAL1,2 [plasma membrane] -> Active LTK:SHC1 [plasma membrane]
Active LTK appears to interact with SHC proteins through tyrosine 862 in an NPXY motif near the receptor C-terminus (Ueno et al, 1995; Ueno et al, 1996; Ueno et al, 1997). In the context of a chimeric EGFR-LTK receptor, the p46, p52 and p66 isoforms of SHC1 were co-precipitated with the receptor, GRB2 and SOS1 (Ueno et al, 1995). Signaling through the SHC1:GRB2:SOS pathway promotes activation of the MAPK signaling pathway, including phosphorylation of MAPK1 and MAPK3, and contributes to mitogenic cues (Ueno et al, 1995; Yamada et al, 2008; Roll and Reuther, 2012).
Where:
  SHC1-1,SHC1-2,SHC1-3 = any of SHC1-1, SHC1-2, SHC1-3
  Active LTK:SHC1 = complex of SHC1-1,SHC1-2,SHC1-3, p-5Y LTK dimer:ALKAL1,2
PMID: 7650032, 8910363, 9223670, 18849880, 22347506
Next: step 4

4. Active LTK receptor phosphorylates SHC1
Equation: Active LTK:SHC1 [plasma membrane] + 3 ATP [cytosol] -> Active LTK:p-3Y SHC1 [plasma membrane] + 3 ADP [cytosol]
Enzyme or catalyst: Active LTK:SHC1 [plasma membrane], protein tyrosine kinase activity (active unit: p-6Y-LTK) (EC 2.7.10.2)
As suggested by studies using the chimeric EGFR-LTK protein, SHC1 is phosphorylated after recruitment to the activated receptor (Ueno et al, 1995; Ueno et al, 1996). Overexpression of full-length LTK in HEK293 cells also appears to support increased SHC1 phosphorylation relative to vector controls (Roll and Reuther, 2012).
Where:
  Active LTK:p-3Y SHC1 = complex of p-3Y SHC1-1,SHC1-2,SHC1-3, p-5Y LTK dimer:ALKAL1,2
  p-3Y SHC1-1,SHC1-2,SHC1-3 = any of p-Y349,Y350,Y427-SHC1-1, p-Y239,Y240,Y317-SHC1-2, p-Y194,Y195,Y272-SHC1-3
  p-Y349,Y350,Y427-SHC1-1: with O4'-phospho-L-tyrosine at 349, O4'-phospho-L-tyrosine at 350, O4'-phospho-L-tyrosine at 427
  p-Y239,Y240,Y317-SHC1-2: with O4'-phospho-L-tyrosine at 239, O4'-phospho-L-tyrosine at 240, O4'-phospho-L-tyrosine at 317
  p-Y194,Y195,Y272-SHC1-3: with O4'-phospho-L-tyrosine at 194, O4'-phospho-L-tyrosine at 195, O4'-phospho-L-tyrosine at 272
PMID: 7650032, 8910363, 22347506
Next: step 5

5. Active LTK recruits GRB2:SOS1
Equation: Active LTK:p-3Y SHC1 [plasma membrane] + GRB2:SOS1 [cytosol] -> Active LTK:p-3Y SHC1:GRB2:SOS1 [plasma membrane]
MAPK phosphorylation is observed downstream of both activated full length LTK and activated chimeric receptors of LTK (Ueno et al, 1995; Ueno et al, 1996; Yamada et al, 2008; Farhan et al, 2010; Roll and Reuther, 2012).
Binding site studies with chimeric proteins identified two NPXY sites in LTK that appear to contribute to MAPK signaling, one at the C-terminus including the SHC-binding Y862 and one closer to the juxtamembrane region, that appears to recruit IRS1. Co-immunoprecipitation studies show that GRB2 and SOS1 are pulled down with SHC1 and the activated EGFR-LTK and CSF1R-LTK receptor chimeras (Ueno et al, 1995; Ueno et al, 1996). Mutation of the SHC binding site Y862 decreases signaling through the MAPK pathway, suggesting that the complex assembled at this docking site contributes to the phosphorylation of MAPK proteins and mitogenic signaling (Ueno et al, 1996).
Where:
  GRB2:SOS1 = complex of GRB2, SOS1
  Active LTK:p-3Y SHC1:GRB2:SOS1 = complex of p-3Y SHC1-1,SHC1-2,SHC1-3, p-5Y LTK dimer:ALKAL1,2, GRB2:SOS1
PMID: 20548102, 7650032, 8910363, 18849880, 22347506

6. Active LTK binds IRS1
Equation: IRS1(1-1242) [cytosol] + p-5Y LTK dimer:ALKAL1,2 [plasma membrane] -> Active LTK:IRS1 [plasma membrane]
MAPK phosphorylation is observed downstream of both activated full length LTK and activated chimeric receptors of LTK (Ueno et al, 1995; Ueno et al, 1996; Honda et al, 1999; Yamada et al, 2008; Farhan et al, 2010; Roll and Reuther, 2012).
Binding site studies with chimeric proteins identified two NPXY sites in LTK that appear to contribute to MAPK signaling, one at the C-terminus including the SHC-binding Y862 and one closer to the juxtamembrane region including Y485, that appears to recruit IRS1 (Ueno et al, 1995; Ueno et al, 1996). IRS1 is pulled down with stimulated chimeric LTK receptors and undergoes phosphorylation; these interactions are not observed with a Y485F chimeric receptor. IRS appears to contribute to the recruitment of GRB2 and SYP, and mutation of Y485 either singly or in combination with Y862 decreases the mitogenic activity, RAS signaling and phosphorylation of MAPK1 and MAPK3 (Ueno et al, 1995; Ueno et al, 1996). These protein interactions remain to be confirmed in the context of the full length LTK receptor.
Co-immunoprecipitation studies show that GRB2 and SOS1 are pulled down with SHC1 and the activated EGFR:LTK and CSF1R receptor chimeras (Ueno et al, 1995; Ueno et al, 1996). Mutation of the SHC binding site Y862 decreases signaling through the MAPK pathway, suggesting that the complex assembled by this site contributes to the phosphorylation of MAPK proteins and mitogenic signaling (Ueno et al, 1996).
Where:
  Active LTK:IRS1 = complex of IRS1(1-1242), p-5Y LTK dimer:ALKAL1,2
PMID: 20548102, 7650032, 8910363, 18849880, 10445845, 22347506
Next: step 7

7. Active LTK phosphorylates IRS1
Equation: Active LTK:IRS1 [plasma membrane] + ATP [cytosol] -> ADP [cytosol] + Active LTK:p-Y IRS1 [plasma membrane]
Enzyme or catalyst: Active LTK:IRS1 [plasma membrane], protein tyrosine kinase activity (active unit: p-6Y-LTK) (EC 2.7.10.2)
In the context of a chimeric EGFR-LTK receptor, IRS1 is phosphorylated after stimulation with EGF (Ueno et al, 1995; Ueno et al, 1996). Phosphorylated IRS1 appears to contribute to MAPK signaling by the chimeric receptor by recruiting GRB2; abrogation of the IRS1 tyrosine binding site on the LTK receptor decreases phosphorylation of MAPK1 and MAPK3 and mitogenic activity in BaF3 cells (Ueno et al, 1995; Ueno et al, 1996).
Where:
  Active LTK:p-Y IRS1 = complex of p-Y-IRS1, p-5Y LTK dimer:ALKAL1,2
  p-Y-IRS1: with O4'-phospho-L-tyrosine
PMID: 8910363, 14695357
Next: step 8

8. IRS1 recruits GRB2 to active LTK
Equation: GRB2 [cytosol] + Active LTK:p-Y IRS1 [plasma membrane] -> Active LTK:p-Y IRS1:GRB2 [plasma membrane]
In the context of a chimeric EGFR:LTK receptor, ligand-dependent autophosphorylation of Y485 appears to support the formation of an IRS1:GRB2 complex that promotes RAS signaling through the activated receptor. These results remain to be validated in the context of a full length LTK receptor with physiological ligand however (Ueno et al, 1995; Ueno et al, 1996).
Where:
  Active LTK:p-Y IRS1:GRB2 = complex of GRB2, IRS1(1-1242), p-5Y LTK dimer:ALKAL1,2
PMID: 7650032, 8910363

9. Active LTK binds GRB2:TNK2
Equation: GRB2:TNK2 [cytosol] + p-5Y LTK dimer:ALKAL1,2 [plasma membrane] -> Active LTK:GRB2:TNK2 [plasma membrane]
Full-length LTK binds to the cytoplasmic tyrosine kinase TNK2 (also known as ACK) indirectly through GRB2 (Pao-Chun et al, 2009). It is possible that this interaction is promoted by one or both of the two NPXY sites in LTK that are believed to recruit GRB2 (Y485, through IRS1 or Y862 through SHC1), but this has not been tested (Ueno et al, 1995; Ueno et al, 1996). In other contexts, TNK2 contributes to cell spreading, metastasis and migration, but its possible role in LTK signaling remains to be clarified (Lougheed et al, 2004; Eisenmann et al, 1999; Modzelewska et al, 2006).
Where:
  GRB2:TNK2 = complex of GRB2, TNK2
  Active LTK:GRB2:TNK2 = complex of GRB2:TNK2, p-5Y LTK dimer:ALKAL1,2
PMID: 19815557, 7650032, 8910363, 10587647, 17038317, 15308621

10. Active LTK receptor binds PI3K
Equation: PI3K [cytosol] + p-5Y LTK dimer:ALKAL1,2 [plasma membrane] -> p-5Y LTK dimer:ALKAL1,2:PI3K [plasma membrane]
The regulatory p85 subunit of PI3 kinase binds to phosphorylated tyrosine 753 in the intracellular domain of the LTK receptor and recruits the catalytic subunit (shown in one step in this reaction). PI3K signaling contributes to cell survival, possibly through the phosphorylation of S473 of AKT (Ueno et al, 1997; Yamada et al, 2008).
Where:
  PI3K = complex of PI3K-catalytic subunit, PI3K-regulatory subunit
  PI3K-catalytic subunit = any of PIK3CA, PIK3CB
  PI3K-regulatory subunit = any of PIK3R1, PIK3R2
  p-5Y LTK dimer:ALKAL1,2:PI3K = complex of PI3K, p-5Y LTK dimer:ALKAL1,2
PMID: 9223670, 18849880

Genes (12): ALKAL1, ALKAL2, GRB2, IRS1, LTK, PIK3CA, PIK3CB, PIK3R1, PIK3R2, SHC1, SOS1, TNK2